Data on one enzyme class from the literature (BRENDA) (part 10 of 12)
IC50 in Bacillus cereus: 0.0012 mM for N-[(2S,3R,4E)-1-(2,2'-bipyridin-6-ylmethoxy)-3-hydroxyoctadec-4-en-2-yl]hexanamide [Mg2+] (pH and temperature not specified in the publication) [Imagawa 2010]
KM in Bacillus cereus: 0.034 mM for 2-n-hexadecanoylamino-4-nitrophenylphosphorylcholine (in presence of Mg2+) [Tomita 1982]; 0.038 mM for sphingomyelin (in presence of Mg2+ and Triton X-100) [Tomita 1982]; 0.17 mM for sphingomyelin (in presence of Mg2+ and sodium deoxycholate) [Tomita 1982]; 0.174 mM for hexadecanoyl-p-nitrophenyl phosphorylcholine [Tomita 1982]; 0.405 mM for sphingomyelin (in presence of Triton X-100) [Tomita 1982]; 0.565 mM for sphingomyelin (in presence of sodium deoxycholate) [Tomita 1982]; 11.6 mM for 4-nitrophenyl phosphorylcholine [Tomita 1982]; 0.35 mM for sphingomyelin (37°C, pH 7.5) [Obama 2003a, Obama 2003b]; different SMase kinetic steps are differentially regulated by non-substrate lipids, overview [De Tullio 2007]
kcat in Bacillus cereus: 3.6 s-1 for sphingomyelin (37°C, pH 7.5) [Obama 2003a]; 5.9 s-1 for 2-hexadecanoylamino-4-nitrophenylphosphocholine (37°C, pH 7.5) [Obama 2003b]; 13 s-1 for lysophosphatidylcholine (37°C, pH 7.5) [Obama 2003b]; 210 s-1 for sphingomyelin (37°C, pH 7.5) [Obama 2003b]; 400 s-1 for sphingomyelin [Fanani 2000]
Specific activity in Bacillus cereus: different assay conditions, substrates etc. [Ikezawa 1978]; 0.46 µmol/min/mg (sphingosylphosphocholine hydrolysis) [Miura 2004]; 0.49 µmol/min/mg (sphingomyelin hydrolysis) [Miura 2004]
Function in Bacillus cereus: physiological function (in HepG2 cells SMase treatment significantly enhances the esterification of cholesterol by a 50% with respect to control cells) [Marco 2009]; physiological function (the enzyme is a virulence factor for septicemia. Ganglioside GM3 is the primary cellular receptor for the enzyme, and the beta-hairpin region is the tethering region for gangliosides) [Oda 2013]; malfunction (enzyme knockdown reduces Clostridium botulinum C2 toxin-induced cell rounding) [Nagahama 2017]; physiological function (Clostridium botulinum C2 toxin requires acid sphingomyelinase activity during internalization into cells) [Nagahama 2017]
Localisation in Bacillus cereus: extracellular [Ikezawa 1978, Obama 2003b, De Tullio 2007, Oda 2012]; extracellular (extracellular soluble toxin that induces hemolysis by acting on sphingomyelin-rich erythrocytes of mammals such as ruminants) [Obama 2003a]; membrane [Fanani 2002]; extracellular (nSMase, with a cleavable secretory signal sequence at their N-terminus, is a secretory protein released from cells) [Clarke 2006a]; plasma membrane [Finnegan 2007]
Source tissue in Bacillus cereus: culture medium [Ikezawa 1978]; commercial preparation [De Tullio 2007]; HeLa cell [Finnegan 2007]
Variants in Bacillus cereus: H151A (0.6% of wild-type nSMase activity) [Obama 2003a]; H151D (no nSMase activity) [Obama 2003a]; H151E (no nSMase activity) [Obama 2003a]; H151F (no nSMase activity) [Obama 2003a]; H151K (no nSMase activity) [Obama 2003a]; H151N (no nSMase activity) [Obama 2003a]; H151Q (8.3% of wild-type nSMase activity) [Obama 2003a]; H151R (no nSMase activity) [Obama 2003a]; H151Y (no nSMase activity) [Obama 2003a]; E53A (no sphingomyelin hydrolyzing and no hemolytic activity, E53 acts as an indespensable ligand of Mg2+ essential for catalytic activity) [Obama 2003b]; E53D (5% of wild-type sphingomyelin hydrolyzing activity, E53 acts as an indespensable ligand of Mg2+ essential for catalytic activity) [Obama 2003b]; E53Q (no sphingomyelin hydrolyzing and no hemolytic activity, E53 acts as an indespensable ligand of Mg2+ essential for catalytic activity) [Obama 2003b]; H151A (mutation inactivates the sphingomyelinase activity and also abolishes the insecticidal activity) [Nishiwaki 2004]; F285A (catalytic activity of the mutant enzyme is below the detection limit, affinity of mutant enzyme to sphingomyelin liposomes are much weaker than the wild-type enzyme) [Ago 2006]; W284A (catalytic activity of the mutant enzyme is below the detection limit, affinity of mutant enzyme to sphingomyelin liposomes are much weaker than the wild-type enzyme) [Ago 2006]; mutation of the two histidines, His134 and His252, abolished enzyme activity [Clarke 2006a]; microinjection of the Bacillus cereus neutral sphingomyelinase in Xenopus laevis oocytes results in increased ceramide levels and triggered germinal vesicle breakdown and oxidant-dependent apoptosis, overview [Coll 2007]; D100A (site-directed mutagenesis, mutation in close proximity to Mg2+ at the side-edge, the mutant shows reduced binding to and hydrolysis of sphingomyelin in membranes of sheep erythrocytes or SM-liposomes, similar catalytic activity compared to the wild-type enzyme) [Oda 2012]; E53A (site-directed mutagenesis, inactive mutant) [Oda 2012]; E99A (site-directed mutagenesis, mutation in close proximity to Mg2+ at the side-edge, the mutant shows reduced binding to and hydrolysis of sphingomyelin in membranes of sheep erythrocytes or SM-liposomes, similar catalytic activity compared to the wild-type enzyme) [Oda 2012]; F55A (site-directed mutagenesis, the mutation in close proximity to Mg2+ at the side-edge does not affect the enzyme) [Oda 2012]; N57A (site-directed mutagenesis, mutation in close proximity to Mg2+ at the side-edge, the mutant shows reduced binding to and hydrolysis of sphingomyelin in membranes of sheep erythrocytes or SM-liposomes, mutant N57A loses the metal ion at the side-edge, similar catalytic activity compared to the wild-type enzyme) [Oda 2012]
Variants in Bacillus cereus: F285A (site-directed mutagenesis, binding of the mutant enzyme to mouse macrophages decreases markedly in comparison to the binding by wild-type enzyme) [Oda 2013]; W284A (site-directed mutagenesis, binding of the mutant enzyme to mouse macrophages decreases markedly in comparison to the binding by wild-type enzyme) [Oda 2013]
Subunits in Bacillus cereus: x * 41000, SDS-PAGE [Tomita 1982]; x * 34271, deduced from nucleotide sequence [Yu 2002]; x * 34000, SDS-PAGE [Nishiwaki 2004]; the enzyme structure and topology influences the enzyme activity, overview [De Tullio 2007]; the enzyme contains the central site (catalytic site), side-edge site (membrane binding site), and beta-hairpin region (membrane binding site) [Oda 2013]
Molecular weight in Bacillus cereus: 23300 Da (sedimentation equilibrium centrifugation) [Tomita 1982]; 41000 Da (x * 41000, SDS-PAGE) [Tomita 1982]; 24000 Da (gel filtration) [Ikezawa 1978]; 34271 Da (x * 34271, deduced from nucleotide sequence) [Yu 2002]; 34000 Da (x * 34000, SDS-PAGE) [Nishiwaki 2004]
pH optimum in Bacillus cereus: 6-7 [Ikezawa 1978]; 7.4 (N-SMase) [Clarke 2006a]; 7.4 (assay at) [Coll 2007]; 7.5 (assay at) [Oda 2012]; 7.4 (membrane binding assay at) [Oda 2013]
Temperature optimum in Bacillus cereus: 37 °C [Ikezawa 1978]; 37 °C (assay at) [Coll 2007, Oda 2012]; 37 °C (in vivo assay at) [Finnegan 2007]; 25 °C (membrane binding assay at) [Oda 2013]
pH stability in Bacillus cereus: 6-7.5 [Ikezawa 1978]
Storage in Bacillus cereus: 4°C for 24 h, at pH 6-7.5 [Ikezawa 1978]
Crystal structure in Bacillus cereus: hanging drop vapor diffusion method, crystal structures of Bc-SMase complexed to the functional metal ions Mg2+, Co2+, or Ca2+ are determined at 1.8 A, 1.8 A, and 1.4 A resolution, respectively [Ago 2006]; nSMase, crystal structure of nSMase complexed with Ca2+, Co2+, or Mg2+, and structure-function analysis [Clarke 2006a]; purified recombinant mutant N57A enzyme, hanging drop vapor diffusion method, mixing of 0.002 ml of 10 mg/ml protein in 20 mM Tris-HCl, pH7.0, with 0.002 ml of reservoir solution containing 18% w/v PEG 8000, 0.2 M MgCl2, and 0.1 M sodium cacodylate, pH 6.5, 4°C, X-ray diffraction structure determination and analysis at 2.4 A resolution [Oda 2012]
Cloning in Bacillus cereus: expression of nSMase in Bacillus brevis 47 [Obama 2003a]; expression in Bacillus brevis [Obama 2003b]; expression in Escherichia coli [Nishiwaki 2004]; expression of wild-type and mutant enzymes in Bacillus subtilis strain ISW1214 [Oda 2012, Oda 2013]
Purification in Bacillus cereus: 2200fold [Tomita 1982]; 980fold [Ikezawa 1978]; recombinant SMase [Yu 2002, Miura 2004, Obama 2003b]; recombinant nSMase [Obama 2003a]
Natural substrates and products in Bos taurus: sphingomyelin + H2O -> ? [Spence 1989, Vanha-Perttula 1988]; sphingomyelin + H2O -> N-acylsphingosine + choline phosphate [Goni 2002, Bernardo 2000, Jung 2000]; acid sphingomyelinase redox amplification in mediating the formation of lipid raft redox signaling platforms in coronary arterial endothelial cells, overview [Zhang 2007]; sphingomyelin + H2O -> N-acylsphingosine + choline phosphate (acid sphingomyelinase is involved in ceramide signaling, which is important in the lipid raft clustering and formation of redox signaling platform in cell membranes, overview, reactive oxygen species derived from ASM/ceramide triggered lipid raft redox signaling platforms can feedback regulate the ASM activity, FasL-induced O2- may be involved in this regulatory mechanism, overview) [Zhang 2007]; exogenous sphingomyelinase increases collagen and sulfated glycosaminoglycan production by primary articular chondrocytes, phenotype, overview [Gilbert 2006]; sphingomyelin + H2O => N-acylsphingosine + choline phosphate (the enzyme is important in the ceramide catabolism, overview) [Gilbert 2006]; sphingomyelin + H2O -> N-acylsphingosine + choline phosphate (nSMase2 is the key enzyme involved in apoptosis and stress-induced ceramide production by sphingomyelin hydrolysis, enzyme and ceramide signaling pathway regulation, the plasma membrane redox system is involved in regulation of the enzyme, overview) [Clarke 2006b]; SMase down-regulates type II collagen in articular chondrocytes via activation of the ERK signaling cascade, redistribution of SOX9, and recruitment of c-Fos [Gilbert 2008]
Substrates and products in Bos taurus: sphingomyelin + H2O -> N-acylsphingosine + choline phosphate [Spence 1989, Zhang 2007, Clarke 2006b, Jin 2008, Gilbert 2008, Kim 2010]; hexadecanoyl-p-nitrophenylphosphorylcholine + H2O -> hexadecanoyl-p-nitrophenol + choline phosphate [Vanha-Perttula 1988]; N-methylsphingomyelin + H2O -> ? [Vanha-Perttula 1988]; N-methyl-sphingomyelin + H2O -> N-methyl-N-acylsphingosine + choline phosphate [Zhang 2007]; sphingomyelin + H2O => N-acylsphingosine + choline phosphate [Gilbert 2006]
Metals and ions in Bos taurus: Fe2+ [Spence 1989]; Zn2+ [Spence 1989]; Cd2+ [Vanha-Perttula 1988]; Co2+ [Vanha-Perttula 1988]; Mn2+ [Vanha-Perttula 1988]; Ni2+ [Vanha-Perttula 1988]; Mg2+ (required for activity) [Goni 2002]; Mg2+ (required for activity, approx. 3fold activation at 0.1-0.5 mM) [Bernardo 2000]; Mg2+ (approx. 2fold activation of T-mSMase isoforms delta and gamma at 1 mM and 5 mM, respectively, both S-mSMase isoforms epsilon and zeta require 5 mM Mg2+ for maximal activity) [Jung 2000]; Mg2+ (required) [Kim 2005]; Mg2+ (nSMase2 is a Mg2+-dependent neutral sphingomyelinase) [Clarke 2006b]; Ca2+ (activated by micromolar concentrations of Ca2+ (0.0001 or 0.00001 mM) under Mg2+-free conditions, ceramide generation is dependent upon the calcium ionophore A23187, nSMase is not activated by Ca2+ cations in the presence of 1 mM Mg2+) [Kim 2010]; Cu2+, Zn2+, and Ni2+ are unable to stimulate activity, nSMase is not activated by Ca2+ cations in the presence of 1 mM Mg2+ [Kim 2010]
Activators (+) in Bos taurus: sodium deoxycholate [Spence 1989]; Triton X-100 (stimulates up to 15fold) [Spence 1989]; phosphatidylcholine (0.2 mM, 2fold activation) [Bernardo 2000]; phosphatidylethanolamine (0.2 mM, 2.9fold activation) [Bernardo 2000]; phosphatidylserine (0.2 mM, 3.8fold activation) [Bernardo 2000]; sodium deoxycholate (4.4fold activation of S-mSMase epsilon at 2 mM, 4.7fold activation of S-mSMase zeta at 1 mM) [Jung 2000]; Triton X-100 (0.02%, approx. 3fold activation of T-mSMase gamma) [Jung 2000]; Fas ligand (activates sphingomyelinases, expecially acid SMase) [Zhang 2007]; phosphatidylserine [Kim 2010]
Inhibitors (-) in Bos taurus: AMP [Spence 1989]; EDTA [Spence 1989]; Chelating agents [Vanha-Perttula 1988]; Cu2+ [Vanha-Perttula 1988]; Fe2+ [Vanha-Perttula 1988]; Hg2+ [Vanha-Perttula 1988]; Pb2+ [Vanha-Perttula 1988]; Zn2+ [Vanha-Perttula 1988]; glutathione [Goni 2002]; Ca2+ (0.1 mM, 60% inhibition of Mg2+-activated N-SMase) [Bernardo 2000]; EDTA (10 mM, 95% inhibition) [Bernardo 2000]; glutathione (0.2 mM, almost complete inhibition) [Bernardo 2000]; scyphostatin (0.02 mM, complete inhibition) [Bernardo 2000]; Zn2+ (almost complete inhibition of Mg2+-activated N-SMase) [Bernardo 2000]; GSH (inhibition of all T-mSMase and S-mSMase isoforms above 2.5 mM) [Jung 2000]; Triton X-100 [Jung 2000]; activity is inhibited by plant extracts of Abies nephrolepis, Acer tegmentosum and Ginkgo biloba with the inhibition constant of 0.0119 mg/ml, 0.0094 mg/ml and 0.0129 mg/ml, respectively [Kim 2005]; ceramide (product feedback inhibition; product feedback inhibition) [Gilbert 2006]; 3-O-methylsphingomyelin [Clarke 2006b]; scyphostatin (isolated from Discomycetes, specifically inhibits N-SMases) [Clarke 2006b]; GW4869 (inhibited by 0.001-0.1 mM) [Kim 2010]; not inhibited by fumonisin B1 [Kim 2010]
KM in Bos taurus: 0.04 mM for sphingomyelin (37°C, pH 7.4) [Bernardo 2000]; 0.0203 mM for sphingomyelin (in 100 mM Tris-HCl (pH 7.5), at 37°C) [Kim 2010]
Specific activity in Bos taurus: 0.23 µmol/min/mg [Bernardo 2000]; 0.021 µmol/min/mg (S-mSMase zeta) [Jung 2000]; 0.024 µmol/min/mg (S-mSMase epsilon) [Jung 2000]; 0.033 µmol/min/mg (T-mSMase gamma) [Jung 2000]; 0.051 µmol/min/mg (T-mSMase delta) [Jung 2000]; 0.063 µmol/min/mg (T-mSMase alpha) [Jung 2000]; 0.11 µmol/min/mg (T-mSMase beta) [Jung 2000]; quantitative expression analysis in articular chondrocytes [Gilbert 2006]; 0.000114 µmol/min/mg (after 1fold purification, at 37°C) [Kim 2010]; 0.9334 µmol/min/mg (after 8183.3fold purification, at 37°C) [Kim 2010]
Localisation in Bos taurus: plasma membrane (associated) [Bernardo 2000]; membrane (associated) [Jung 2000]; membrane [Kim 2005, Kim 2010]; cell membrane [Zhang 2007]; plasma membrane [Clarke 2006b]; lysosome [Jin 2008]
Source tissue in Bos taurus: brain [Spence 1989, Goni 2002, Bernardo 2000, Jung 2000, Kim 2005, Kim 2010]; liver [Spence 1989]; serum (fetal) [Spence 1989]; serum (newborn) [Spence 1989]; cauda epididymis [Vanha-Perttula 1988]; seminal plasma [Vanha-Perttula 1988]; endothelial cell (coronary arterial endothelial cells) [Zhang 2007]; heart (coronary arterial endothelial cells) [Zhang 2007]; cartilage [Gilbert 2006]; chondrocyte (articular) [Gilbert 2006]; brain (isozymes nSMase2 and nSMase3) [Clarke 2006b]; heart (isozyme nSMase3) [Clarke 2006b]; skeletal muscle (isozyme nSMase3) [Clarke 2006b]; coronary artery endothelial cell [Jin 2008]; coronary endothelial cell [Jin 2008]; articular cartilage [Gilbert 2008]; chondrocyte [Gilbert 2008]
Variants in Bos taurus: acid sphingomyelinase, ASM, downregulation by specific siRNA leads to reduced FasL-induced lipid raft clustering and Fas aggregation on endothelial cell membrane [Zhang 2007]
Subunits in Bos taurus: x * 60000, SDS-PAGE [Vanha-Perttula 1988]; x * 97000 + x * 46000, the 46000 Da subunit may also be a degradation product [Goni 2002]; x * 97000, 2D-electrophoresis [Bernardo 2000]; x * 30000, SDS-PAGE, T-mSMase isoforms alpha, beta, gamma and delta [Jung 2000]
Molecular weight in Bos taurus: 60000 Da (x * 60000, SDS-PAGE) [Vanha-Perttula 1988]; 160000 Da (native PAGE) [Vanha-Perttula 1988]; 46000 Da (x * 97000 + x * 46000, the 46000 Da subunit may also be a degradation product) [Goni 2002]; 97000 Da (x * 97000 + x * 46000, the 46000 Da subunit may also be a degradation product) [Goni 2002]; 97000 Da (x * 97000, 2D-electrophoresis) [Bernardo 2000]; 30000 Da (x * 30000, SDS-PAGE, T-mSMase isoforms alpha, beta, gamma and delta) [Jung 2000]; 600000 Da (gel filtration, T-mSMase isoforms alpha, beta, gamma and delta) [Jung 2000]; 60000 Da [Kim 2005]; 75000 Da (SDS-PAGE) [Kim 2010]
pH optimum in Bos taurus: 5.5 [Spence 1989]; 6.5 [Vanha-Perttula 1988]; 7-8 [Bernardo 2000]; 5.5 (T-mSMase isoform alpha) [Jung 2000]; 7 (T-mSMase isoforms beta and gamma, S-mSMase zeta) [Jung 2000]; 7.5 (T-mSMase isoforms alpha and delta) [Jung 2000]; 7.5-8 (S-mSMase isoform epsilon) [Jung 2000]; 8 (S-mSMase isoform zeta) [Jung 2000]; 5 (ASM assay at) [Zhang 2007]
pH range in Bos taurus: 5-8 [Vanha-Perttula 1988]; 6-9 (approx. 30% of maximal activity at pH 6.5, approx. 70% of maximal activity at pH 9.0) [Bernardo 2000]; 4.5-10 (T-mSMase alpha, approx. 50% of maximal activity at pH 4.5, T-mSMase isoforms beta, gamma and delta, approx. 25% of maximal activity at pH 4.5, T-mSMase isoforms alpha, beta, gamma and delta, almost no activity at pH 10.0) [Jung 2000]
Temperature optimum in Bos taurus: 37 °C [Spence 1989]; 37 °C (assay at) [Zhang 2007]
Temperature range in Bos taurus: 55 °C (up to) [Vanha-Perttula 1988]
pI in Bos taurus: 5.3 (isoelectric focusing) [Bernardo 2000]
Thermal stability in Bos taurus: 55 °C (up to) [Spence 1989]; 55 °C (stable at) [Vanha-Perttula 1988]; 65 °C (15 min, 50% loss of activity) [Vanha-Perttula 1988]; 56 °C (95% loss of activity after 5 min) [Bernardo 2000]
Storage in Bos taurus: -20°C, up to 1 year [Spence 1989]
Cloning in Bos taurus: quantitative expression analysis of acidic SMase in articular chondrocytes, overview [Gilbert 2006]; quantitative expression analysis of neutral SMase in articular chondrocytes, overview [Gilbert 2006]; expressed in COS-7 cells [Kim 2010]
Purification in Bos taurus: 325fold [Vanha-Perttula 1988]; NP-40, CM-Sepharose, concanavalin A-Sepharose, Methyl-macroprep, isoelectric focusing [Bernardo 2000]; Triton X-100, DE52, Butyl-Toyopearl, DEAE-5PW, Sephacryl S-300, Mono S, T-mSMase isoforms alpha, beta, gamma and delta, ammonium sulfate, Butyl-Toyopearl, Sephacryl S-300, Phenyl-5PW, DEAE-5PW, Resource S, S-mSMase isoforms epsilon and zeta [Jung 2000]; partial [Kim 2005]; nSMase2 and nSMase3, from brain [Clarke 2006b]; ammonium sulfate precipitation, DEAE-cellulose column chromatography, butyl-Toyopearl column chromatography, DEAE-5PW HPLC column chromatography, Sephacryl S-300 gel filtration, Mono Q column chromatography, Heparin Hi-TRAP column chromatography, and Superose 12 gel filtration [Kim 2010]
Substrates and products in Streptomyces griseocarneus: 1,2-di [(cis)-9-octadecenoyl]-sn-glycero-3-phospho-(1-rac-glycerol) + H2O -> ? (2.11% activity compared to sphingomyelin) [Sugimori 2009]; 1,2-di(cis-9-octadecenoyl)-sn-glycerol-3-phosphate + H2O -> ? (9.04% activity compared to sphingomyelin) [Sugimori 2009]; 1,2-dioleoyl-sn-glycero-3-phospho-L-serine + H2O -> ? (4.93% activity compared to sphingomyelin) [Sugimori 2009]; 1,2-dioleoyl-sn-glycero-3-phosphocholine + H2O -> ? (0.7% activity compared to sphingomyelin) [Sugimori 2009]; L-alpha-phosphatidylinositol + H2O -> ? (5.63% activity compared to sphingomyelin) [Sugimori 2009]; no activity towards 1,2-dioleoyl-sn-glycero-3-phosphoethanolamine [Sugimori 2009]; sphingomyelin + H2O -> N-acylsphingosine + choline phosphate (100% activity) [Sugimori 2009]
Metals and ions in Streptomyces griseocarneus: Cu2+ (107% activity at 1 mM Mg2+) [Sugimori 2009]; Fe2+ (104% activity at 1 mM Mg2+) [Sugimori 2009]; Mg2+ (required, 100% activity at 2.5-10 mM Mg2+) [Sugimori 2009]; Mn2+ (required, 100% activity at 1 mM Mg2+) [Sugimori 2009]; not stimulated by Ca2+, CO2+, and Fe3+ [Sugimori 2009]; the order of potency to enhance the activity is Zn2+>Mn2+>Cu2+>Fe2+ [Sugimori 2009]
Activators (+) in Streptomyces griseocarneus: not affected by 6% sodium taurocholate and 6% sodium deoxycholate [Sugimori 2009]; sodium cholate (129% relative activity at 6% (v/v) sodium cholate) [Sugimori 2009]; Triton X-100 (205% relative activity at 0.1% (v/v) Triton X-100) [Sugimori 2009]
Inhibitors (-) in Streptomyces griseocarneus: dithiothreitol (33.1% residual activity at 2 mM) [Sugimori 2009]; EDTA (complete inhibition at 2 mM) [Sugimori 2009]; the enzyme is not inhibited by mercaptoethanol and iodoacetamide [Sugimori 2009]; phenylmethylsulfonyl fluoride (70.3% residual activity at 2 mM) [Sugimori 2009]; SDS (67.7% residual activity at 2 mM) [Sugimori 2009]
Specific activity in Streptomyces griseocarneus: 0.246 µmol/min/mg (culture supernatant, in 50 mM glycine-NaOH buffer (pH 9.6), at 37°C) [Sugimori 2009]; 98.4 µmol/min/mg (400fold purified enzyme, in 50 mM glycine-NaOH buffer (pH 9.0), at 55°C) [Sugimori 2009]
Subunits in Streptomyces griseocarneus: monomer (1 * 32102, MALDI-TOF mass spectrometry) [Sugimori 2009]
Molecular weight in Streptomyces griseocarneus: 32102 Da (1 * 32102, MALDI-TOF mass spectrometry) [Sugimori 2009]; 32130 Da (calculated from amino acid sequence) [Sugimori 2009]; 38000 Da (SDS-PAGE) [Sugimori 2009]
pH optimum in Streptomyces griseocarneus: 9 [Sugimori 2009]
pH range in Streptomyces griseocarneus: 7-11 [Sugimori 2009]
Temperature optimum in Streptomyces griseocarneus: 50-55 °C [Sugimori 2009]
Temperature range in Streptomyces griseocarneus: 30-60 °C [Sugimori 2009]
pH stability in Streptomyces griseocarneus: 5-10 (stable from pH 5.0-10.0, the enzyme retains activity between pH 5 and 10 for 30 min) [Sugimori 2009]
Thermal stability in Streptomyces griseocarneus: 4-60 °C (the enzyme activity is stable between 4°C and 37°C for 30 min, activity drops abruptly above 37°C with less than 10% activity remaining at 50-60°C) [Sugimori 2009]
Cloning in Streptomyces griseocarneus: expressed in Escherichia coli DH5alpha cells [Sugimori 2009]
Purification in Streptomyces griseocarneus: ammonium sulfate precipitation, DEAE-Sepharose column chromatography, HiTrap Q column chromatography, Resource Q column chromatography, and Superdex 200 gel filtration [Sugimori 2009]

Enzyme: EC 3.1.4.12: sphingomyelin phosphodiesterase.
Names used in Bacillus cereus: SMase [Yu 2002, Fanani 2002, Obama 2003b, Itoh 2005, De Tullio 2007, Finnegan 2007, Walters 2008, Marco 2009, Caro 2017]; sphingomyelinase [Yu 2002, Fanani 2002, Obama 2003b, Fanani 2000, De Tullio 2007, Finnegan 2007, Marco 2009, Oda 2012, Oda 2013]; neutral sphingomyelinase [Obama 2003a, Miura 2004, Ago 2006, Clarke 2006a, Coll 2007, Walters 2008, Imagawa 2010, Oda 2012]; nSMase [Obama 2003a, Miura 2004, Coll 2007, Oda 2012]; Sphmase [Fanani 2000]; sphingomyelinase C [Nishiwaki 2004, Caro 2017]; Bc-SMase [Ago 2006, Imagawa 2010, Oda 2012, Oda 2013]; N-SMase [Clarke 2006a]; neutral SMase [De Tullio 2007]; bSMase [Coll 2007]; acid sphingomyelinase [Nagahama 2017]; aSMase [Nagahama 2017]
Protein in Bos taurus: studied in [Spence 1989, Goni 2002, Bernardo 2000, Jung 2000, Kim 2005, Zhang 2007, Jin 2008, Gilbert 2008, Kim 2010]; bull [Vanha-Perttula 1988]; ASM (Q9BDR3) [Gilbert 2006]; multiple N-SMase isozymes, one of which is nSMase2 [Clarke 2006b]
Names used in Bos taurus: neutral sphingomyelinase [Goni 2002, Bernardo 2000, Kim 2005, Clarke 2006b]; nSMase [Goni 2002]; N-SMase [Bernardo 2000, Kim 2005, Clarke 2006b]; membrane associated neutral sphingomyelinase [Jung 2000]; N-mSMase [Jung 2000]; S-mSMase (ammonium sulfate extracted isoforms epsilon and zeta) [Jung 2000]; T-mSMase (Triton X-100 isoforms alpha, beta, gamma and delta) [Jung 2000]; acid SMase [Zhang 2007]; acid sphingomyelinase [Zhang 2007, Jin 2008]; ASM [Zhang 2007]; acidic SMase [Gilbert 2006]; neutral SMase [Gilbert 2006]; sphingomyelinase [Gilbert 2006, Gilbert 2008]; nSMase2 [Clarke 2006b, Kim 2010]; aSMase [Jin 2008]; SMase [Gilbert 2008]; neutral sphingomyelinase 2 [Kim 2010]
Protein in Streptomyces griseocarneus: smc (A6P7M9) [Sugimori 2009]
Names used in Streptomyces griseocarneus: SMC [Sugimori 2009]; sphingomyelinase C [Sugimori 2009]

References:
[Spence 1989] Spence, M.W.; Byers, D.M.; Palmer, F.B.St.C.; Cook, H.W. A new Zn2+-stimulated sphingomyelinase in fetal bovine serum (1989), J. Biol. Chem., 264, 5358-5363.
[Vanha-Perttula 1988] Vanha-Perttula, T. Sphingomyelinases in human, bovine and porcine seminal plasma (1988), FEBS Lett., 233, 263-267.
[Tomita 1982] Tomita, M.; Taguchi, R.; Ikezawa, H. Molecular properties and kinetic studies on sphingomyelinase of Bacillus cereus (1982), Biochim. Biophys. Acta, 704, 90-99.
[Ikezawa 1978] Ikezawa, H.; Mori, M.; Ohyabu, T.; Taguchi, R. Studies on sphingomyelinase of Bacillus cereus. I. Purification and properties (1978), Biochim. Biophys. Acta, 528, 247-256.
[Yu 2002] Yu, B.Z.; Zakim, D.; Jain, M.K. Processive interfacial catalytic turnover by Bacillus cereus sphingomyelinase on sphingomyelin vesicles (2002), Biochim. Biophys. Acta, 1583, 122-132.
[Obama 2003a] Obama, T.; Fujii, S.; Ikezawa, H.; Ikeda, K.; Imagawa, M.; Tsukamoto, K. His151 and His296 are the acid-base catalytic residues of Bacillus cereus sphingomyelinase in sphingomyelin hydrolysis (2003), Biol. Pharm. Bull., 26, 920-926.
[Fanani 2002] Fanani, M.L.; Hartel, S.; Oliveira, R.G.; Maggio, B. Bidirectional control of sphingomyelinase activity and surface topography in lipid monolayers (2002), Biophys. J., 83, 3416-3424.
[Goni 2002] Goni, F.M.; Alonso, A. Sphingomyelinases: enzymology and membrane activity (2002), FEBS Lett., 531, 38-46.
[Miura 2004] Miura, Y.; Gotoh, E.; Nara, F.; Nishijima, M.; Hanada, K. Hydrolysis of sphingosylphosphocholine by neutral sphingomyelinases (2004), FEBS Lett., 557, 288-292.
[Obama 2003b] Obama, T.; Kan, Y.; Ikezawa, H.; Imagawa, M.; Tsukamoto, K. Glu-53 of Bacillus cereus sphingomyelinase acts as an indispensable ligand of Mg2+ essential for catalytic activity (2003), J. Biochem., 133, 279-286.
[Bernardo 2000] Bernardo, K.; Krut, O.; Wiegmann, K.; Kreder, D.; Micheli, M.; Schafer, R.; Sickman, A.; Schmidt, W.E.; Schroder, J.M.; Meyer, H.E.; Sandhoff, K.; Kronke, M. Purification and characterization of a magnesium-dependent neutral sphingomyelinase from bovine brain (2000), J. Biol. Chem., 275, 7641-7647.
[Fanani 2000] Fanani, M.L.; Maggio, B. Kinetic steps for the hydrolysis of sphingomyelin by Bacillus cereus sphingomyelinase in lipid monolayers (2000), J. Lipid Res., 41, 1832-1840.
[Jung 2000] Jung, S.Y.; Suh, J.H.; Park, H.J.; Jung, K.M.; Kim, M.Y.; Na, D.S.; Kim, D.K. Identification of multiple forms of membrane-associated neutral sphingomyelinase in bovine brain (2000), J. Neurochem., 75, 1004-1014.
[Itoh 2005] Itoh, F.S.; Yoshida, A.; Higashi, S.; Ikezawa, H.; Ikeda, K. Activation of sphingomyelinase from Bacillus cereus by Zn2+ hitherto accepted as a strong inhibitor (2005), Arch. Biochem. Biophys., 43, 227-236.
[Kim 2005] Kim, S.K.; Jung, S.M.; Ahn, K.H.; Jeon, H.J.; Lee, D.H.; Jung, K.M.; Jung, S.Y.; Kim, D.K. Identification of three competitive inhibitors for membrane-associated, Mg2+-dependent and neutral 60 kDa sphingomyelinase activity (2005), Arch. Pharm. Res., 28, 923-929.
[Nishiwaki 2004] Nishiwaki, H.; Ito, K.; Otsuki, K.; Yamamoto, H.; Komai, K.; Matsuda, K. Purification and functional characterization of insecticidal sphingomyelinase C produced by Bacillus cereus (2004), Eur. J. Biochem., 271, 601-606.
[Ago 2006] Ago, H.; Oda, M.; Takahashi, M.; Tsuge, H.; Ochi, S.; Katunuma, N.; Miyano, M.; Sakurai, J. Structural basis of the sphingomyelin phosphodiesterase activity in neutral sphingomyelinase from bacillus cereus (2006), J. Biol. Chem., 281, 16157-16167.
[Zhang 2007] Zhang, A.Y.; Yi, F.; Jin, S.; Xia, M.; Chen, Q.Z.; Gulbins, E.; Li, P.L. Acid sphingomyelinase and its redox amplification in formation of lipid raft redox signaling platforms in endothelial cells (2007), Antioxid. Redox Signal., 9, 817-828.
[Gilbert 2006] Gilbert, S.J.; Blain, E.J.; Jones, P.; Duance, V.C.; Mason, D.J. Exogenous sphingomyelinase increases collagen and sulphated glycosaminoglycan production by primary articular chondrocytes: An in vitro study (2006), Arthritis Res. Ther., 8, R89.
[Clarke 2006a] Clarke, C.J.; Snook, C.F.; Tani, M.; Matmati, N.; Marchesini, N.; Hannun, Y.A. The extended family of neutral sphingomyelinases (2006), Biochemistry, 45, 11247-11256.
[Clarke 2006b] Clarke, C.J.; Hannun, Y.A. Neutral sphingomyelinases and nSMase2: bridging the gaps (2006), Biochim. Biophys. Acta, 1758, 1893-1901.
[De Tullio 2007] De Tullio, L.; Maggio, B.; Hartel, S.; Jara, J.; Fanani, M.L. The initial surface composition and topography modulate sphingomyelinase-driven sphingomyelin to ceramide conversion in lipid monolayers (2007), Cell Biochem. Biophys., 47, 169-177.
[Coll 2007] Coll, O.; Morales, A.; Fernandez-Checa, J.C.; Garcia-Ruiz, C. Neutral sphingomyelinase-induced ceramide triggers germinal vesicle breakdown and oxidant-dependent apoptosis in Xenopus laevis oocytes (2007), J. Lipid Res., 48, 1924-1935.
[Finnegan 2007] Finnegan, C.M.; Rawat, S.S.; Cho, E.H.; Guiffre, D.L.; Lockett, S.; Merrill, A.H.; Blumenthal, R. Sphingomyelinase restricts the lateral diffusion of CD4 and inhibits human immunodeficiency virus fusion (2007), J. Virol., 81, 5294-5304.
[Jin 2008] Jin, S.; Yi, F.; Zhang, F.; Poklis, J.L.; Li, P.L. Lysosomal targeting and trafficking of acid sphingomyelinase to lipid raft platforms in coronary endothelial cells (2008), Arterioscler. Thromb. Vasc. Biol., 28, 2056-2062.
[Gilbert 2008] Gilbert, S.J.; Blain, E.J.; Duance, V.C.; Mason, D.J. Sphingomyelinase decreases type II collagen expression in bovine articular cartilage chondrocytes via the ERK signaling pathway (2008), Arthritis Rheum., 58, 209-220.
[Walters 2008] Walters, M.J.; Wrenn, S.P. Effect of sphingomyelinase-mediated generation of ceramide on aggregation of low-density lipoprotein (2008), Langmuir, 24, 9642-9647.
[Marco 2009] Marco, C.; Jimenez-Lopez, J.M.; Rios-Marco, P.; Segovia, J.L.; Carrasco, M.P. Hexadecylphosphocholine alters nonvesicular cholesterol traffic from the plasma membrane to the endoplasmic reticulum and inhibits the synthesis of sphingomyelin in HepG2 cells (2009), Int. J. Biochem. Cell Biol., 41, 1296-1303.
[Sugimori 2009] Sugimori, D. Purification, characterization, and gene cloning of sphingomyelinase C from Streptomyces griseocarneus NBRC13471 (2009), J. Biosci. Bioeng., 108, 293-298.
[Kim 2010] Kim, S.K.; Ahn, K.H.; Jeon, H.J.; Lee, D.H.; Jung, S.Y.; Jung, K.M.; Kim, D.K. Purification of neutral sphingomyelinase 2 from bovine brain and its calcium-dependent activation (2010), J. Neurochem., 112, 1088-1097.
[Imagawa 2010] Imagawa, H.; Oda, M.; Takemoto, T.; Yamauchi, R.; Yoshikawa, T.; Yamamoto, H.; Nishizawa, M.; Takahashi, H.; Hashimoto, M.; Yabiku, K.; Nagahama, M.; Sakurai, J. Synthesis and evaluation of novel phosphate ester analogs as neutral sphingomyelinase inhibitors (2010), Bioorg. Med. Chem. Lett., 20, 3868-3871.
[Oda 2012] Oda, M.; Takahashi, M.; Tsuge, H.; Nagahama, M.; Sakurai, J. Role of side-edge site of sphingomyelinase from Bacillus cereus (2012), Biochem. Biophys. Res. Commun., 422, 128-132.
[Oda 2013] Oda, M.; Fujita, A.; Okui, K.; Miyamoto, K.; Shibutani, M.; Takagishi, T.; Nagahama, M. Bacillus cereus sphingomyelinase recognizes ganglioside GM3 (2013), Biochem. Biophys. Res. Commun., 431, 164-168.
[Caro 2017] Caro, C.A.; Lillo, L.; Valenzuela, F.J.; Cabello, G. Mechanistic characterization and inhibition of sphingomyelinase C over substituted Iron Schiff bases of chitosan adsorbed on glassy carbon electrode (2017), Chem. Biol. Interact., 263, 81-87 .
[Nagahama 2017] Nagahama, M.; Takehara, M.; Takagishi, T.; Seike, S.; Miyamoto, K.; Kobayashi, K. Cellular uptake of Clostridium botulinum C2 toxin requires acid sphingomyelinase activity (2017), Infect. Immun., 85, e00966-16 .